uracil phosphoribosyltransferase
Rhea reaction RHEA:13017 (part 2 of 3)

Enzyme classification: EC 2.4.2.9, uracil phosphoribosyltransferase
Equation: UMP + diphosphate = 5-phospho-alpha-D-ribose 1-diphosphate + uracil
Left side:
- UMP [uridine 5'-monophosphate(2−)]: CHEBI:57865; formula C9H11N2O9P, charge -2; SMILES O=c1ccn([C@@H]2O[C@H](COP(=O)([O-])[O-])[C@@H](O)[C@H]2O)c(=O)[nH]1
- diphosphate [diphosphate(3−)]: CHEBI:33019; formula HO7P2, charge -3; SMILES O=P([O-])([O-])OP(=O)([O-])O
Right side:
- 5-phospho-alpha-D-ribose 1-diphosphate [5-O-phosphonato-α-D-ribofuranosyl diphosphate(5−)]: CHEBI:58017; formula C5H8O14P3, charge -5; SMILES O=P([O-])([O-])OC[C@H]1O[C@H](OP(=O)([O-])OP(=O)([O-])[O-])[C@H](O)[C@@H]1O
- uracil: CHEBI:17568; formula C4H4N2O2, charge 0; SMILES O=c1cc[nH]c(=O)[nH]1
Reaction SMILES (left to right): O=C1C=CN([C@@H]2O[C@H](COP(=O)([O-])[O-])[C@@H](O)[C@H]2O)C(=O)N1.O=P([O-])([O-])OP(=O)([O-])O>>O=P([O-])([O-])OC[C@H]1O[C@H](OP(=O)([O-])OP(=O)([O-])[O-])[C@H](O)[C@@H]1O.O=C1C=CNC(=O)N1
Status: approved, chemically balanced.
Gene Ontology function: GO:0004845 uracil phosphoribosyltransferase activity
Cross-references: EcoCyc URACIL-PRIBOSYLTRANS-RXN; MetaCyc URACIL-PRIBOSYLTRANS-RXN; KEGG R00966

- Escherichia coli O8 (strain IAI1): upp, Uracil phosphoribosyltransferase (B7M7K2; by sequence model)
- Escherichia coli O81 (strain ED1a): upp, Uracil phosphoribosyltransferase (B7MYC5; by sequence model)
- Escherichia coli O9:H4 (strain HS): upp, Uracil phosphoribosyltransferase (A8A2Z0; by sequence model)
- Escherichia fergusonii (strain ATCC 35469 / DSM 13698 / CCUG 18766 / IAM 14443 / JCM 21226 / LMG 7866 / NBRC 102419 / NCTC 12128 / CDC 0568-73): upp, Uracil phosphoribosyltransferase (B7LKE4; by sequence model)
- Exiguobacterium artemiae (strain DSM 17290 / CCUG 55495 / CIP 109462 / JCM 13490 / 255-15) (Exiguobacterium sibiricum): upp, Uracil phosphoribosyltransferase (B1YEG7; by sequence model)
- Exiguobacterium sp. (strain ATCC BAA-1283 / AT1b): upp, Uracil phosphoribosyltransferase (C4KYT2; by sequence model)
- Fervidobacterium nodosum (strain ATCC 35602 / DSM 5306 / Rt17-B1): upp, Uracil phosphoribosyltransferase (A7HJR3; by sequence model)
- Finegoldia magna (strain ATCC 29328 / DSM 20472 / WAL 2508) (Peptostreptococcus magnus): upp, Uracil phosphoribosyltransferase (B0S2A9; by sequence model)
- Francisella philomiragia subsp. philomiragia (strain ATCC 25017 / CCUG 19701 / FSC 153 / O#319-036): upp, Uracil phosphoribosyltransferase (B0TYR5; by sequence model)
- Francisella tularensis subsp. holarctica (strain LVS): upp, Uracil phosphoribosyltransferase (Q2A285; by sequence model)
- Francisella tularensis subsp. mediasiatica (strain FSC147): upp, Uracil phosphoribosyltransferase (B2SDI9; by sequence model)
- Francisella tularensis subsp. novicida (strain ATCC 15482 / CCUG 33449 / U112): upp, Uracil phosphoribosyltransferase (A0Q5K6; by sequence model)
- Francisella tularensis subsp. tularensis (strain SCHU S4 / Schu 4): upp, Uracil phosphoribosyltransferase (Q5NGW1; by sequence model)
- Francisella tularensis subsp. tularensis (strain WY96-3418): upp, Uracil phosphoribosyltransferase (A4IZ90; by sequence model)
- Fusobacterium nucleatum subsp. nucleatum (strain ATCC 25586 / DSM 15643 / BCRC 10681 / CIP 101130 / JCM 8532 / KCTC 2640 / LMG 13131 / VPI 4355): upp, Uracil phosphoribosyltransferase (Q8RG35; by sequence model); pyrR, Bifunctional protein PyrR (Q8RG90; by sequence model)
- Geobacillus kaustophilus (strain HTA426): upp, Uracil phosphoribosyltransferase (Q5KUI3; by sequence model); pyrR, Bifunctional protein PyrR (Q5L0U8; by sequence model)
- Geobacillus sp. (strain WCH70): pyrR, Bifunctional protein PyrR (C5D8P5; by sequence model); upp, Uracil phosphoribosyltransferase (C5D9M4; by sequence model)
- Geobacillus thermodenitrificans (strain NG80-2): pyrR, Bifunctional protein PyrR (A4IM28; by sequence model)
- Geobacter sp. (strain M21): pyrR, Bifunctional protein PyrR (C6DZ53; by sequence model); upp, Uracil phosphoribosyltransferase (C6DZH8; by sequence model)
- Geobacter sulfurreducens (strain ATCC 51573 / DSM 12127 / PCA): pyrR, Bifunctional protein PyrR (Q74DP6; by sequence model); upp, Uracil phosphoribosyltransferase (Q74EM9; by sequence model)
- Gillisella ampelina (strain ATCC BAA-846 / DSM 112012 / S4) (Agrobacterium vitis): upp, Uracil phosphoribosyltransferase (B9JYP9; by sequence model)
- Glaesserella parasuis serovar 5 (strain SH0165) (Haemophilus parasuis): upp, Uracil phosphoribosyltransferase (B8F5N2; by sequence model)
- Gloeothece citriformis (strain PCC 7424) (Cyanothece sp. (strain PCC 7424)): pyrR, Bifunctional protein PyrR (B7KKJ9; by sequence model)
- Haemophilus ducreyi (strain 35000HP / ATCC 700724): pyrR, Bifunctional protein PyrR (Q7VM31; by sequence model); upp, Uracil phosphoribosyltransferase (Q7VM34; by sequence model)
- Haemophilus influenzae (strain 86-028NP): upp, Uracil phosphoribosyltransferase (Q4QJV5; by sequence model); pyrR, Bifunctional protein PyrR (Q4QN84; by sequence model)
- Haemophilus influenzae (strain ATCC 51907 / DSM 11121 / KW20 / Rd): upp, Uracil phosphoribosyltransferase (P43857; by sequence model); pyrR, Bifunctional protein PyrR (P44722)
- Haemophilus influenzae (strain PittEE): pyrR, Bifunctional protein PyrR (A5UA30; by sequence model); upp, Uracil phosphoribosyltransferase (A5UBP1; by sequence model)
- Haemophilus influenzae (strain PittGG): upp, Uracil phosphoribosyltransferase (A5UF76; by sequence model); pyrR, Bifunctional protein PyrR (A5UGX0; by sequence model)
- Hahella chejuensis (strain KCTC 2396): upp, Uracil phosphoribosyltransferase (Q2SN06; by sequence model)
- Halalkalibacterium halodurans (strain ATCC BAA-125 / DSM 18197 / FERM 7344 / JCM 9153 / C-125) (Bacillus halodurans): upp, Uracil phosphoribosyltransferase (Q9K6G5; by sequence model); pyrR, Bifunctional protein PyrR (Q9K9V4; by sequence model)
- Haloarcula marismortui (strain ATCC 43049 / DSM 3752 / JCM 8966 / VKM B-1809) (Halobacterium marismortui): upp, Uracil phosphoribosyltransferase (Q5UZD3; by sequence model)
- Halobacterium salinarum (strain ATCC 29341 / DSM 671 / R1): upp, Uracil phosphoribosyltransferase (B0R7K0; by sequence model)
- Halobacterium salinarum (strain ATCC 700922 / JCM 11081 / NRC-1) (Halobacterium halobium): upp, Uracil phosphoribosyltransferase (Q9HN05; by sequence model)
- Haloquadratum walsbyi (strain DSM 16790 / HBSQ001): upp, Uracil phosphoribosyltransferase (Q18DK8; by sequence model)
- Halorubrum lacusprofundi (strain ATCC 49239 / DSM 5036 / JCM 8891 / ACAM 34): upp, Uracil phosphoribosyltransferase (B9LUM1; by sequence model)
- Heliobacterium modesticaldum (strain ATCC 51547 / Ice1): upp, Uracil phosphoribosyltransferase (B0TI63; by sequence model)
- Herpetosiphon aurantiacus (strain ATCC 23779 / DSM 785 / 114-95): pyrR, Bifunctional protein PyrR (A9AVM2; by sequence model)
- Histophilus somni (strain 129Pt) (Haemophilus somnus): upp, Uracil phosphoribosyltransferase (Q0I4P2; by sequence model)
- Histophilus somni (strain 2336) (Haemophilus somnus): upp, Uracil phosphoribosyltransferase (B0UW86; by sequence model)
- Kineococcus radiotolerans (strain ATCC BAA-149 / DSM 14245 / SRS30216): upp, Uracil phosphoribosyltransferase (A6W572; by sequence model)
- Klebsiella pneumoniae subsp. pneumoniae (strain ATCC 700721 / MGH 78578): upp, Uracil phosphoribosyltransferase (A6TCB0; by sequence model)
- Klebsiella variicola (strain 342) (Klebsiella pneumoniae): upp, Uracil phosphoribosyltransferase (B5XNQ4; by sequence model)
- Kocuria rhizophila (strain ATCC 9341 / DSM 348 / NBRC 103217 / DC2201): upp, Uracil phosphoribosyltransferase (B2GFU4; by sequence model)
- Lachancea kluyveri (Yeast) (Saccharomyces kluyveri): FUR1, Uracil phosphoribosyltransferase (A5H0J4)
- Lachnoclostridium phytofermentans (strain ATCC 700394 / DSM 18823 / ISDg) (Clostridium phytofermentans): upp, Uracil phosphoribosyltransferase (A9KIB0; by sequence model)
- Lacticaseibacillus casei (strain BL23) (Lactobacillus casei): upp, Uracil phosphoribosyltransferase (B3WDL1; by sequence model)
- Lacticaseibacillus paracasei (strain ATCC 334 / BCRC 17002 / CCUG 31169 / CIP 107868 / KCTC 3260 / NRRL B-441) (Lactobacillus paracasei): upp, Uracil phosphoribosyltransferase (Q03A25; by sequence model)
- Lactiplantibacillus plantarum (strain ATCC BAA-793 / NCIMB 8826 / WCFS1) (Lactobacillus plantarum): pyrR2, Bifunctional protein PyrR 2 (P59389); pyrR1, Bifunctional protein PyrR 1 (P71479); upp, Uracil phosphoribosyltransferase (Q9RE01; by sequence model)
- Lactobacillus acidophilus (strain ATCC 700396 / NCK56 / N2 / NCFM): upp, Uracil phosphoribosyltransferase (Q9RGY8; by sequence model)
- Lactobacillus delbrueckii subsp. bulgaricus (strain ATCC 11842 / DSM 20081 / BCRC 10696 / JCM 1002 / NBRC 13953 / NCIMB 11778 / NCTC 12712 / WDCM 00102 / Lb 14): upp, Uracil phosphoribosyltransferase (Q1GAX2; by sequence model)
- Lactobacillus delbrueckii subsp. bulgaricus (strain ATCC BAA-365 / Lb-18): upp, Uracil phosphoribosyltransferase (Q04BB0; by sequence model)
- Lactobacillus gasseri (strain ATCC 33323 / DSM 20243 / BCRC 14619 / CIP 102991 / JCM 1131 / KCTC 3163 / NCIMB 11718 / NCTC 13722 / AM63): upp, Uracil phosphoribosyltransferase (Q042K8; by sequence model)
- Lactobacillus helveticus (strain DPC 4571): upp, Uracil phosphoribosyltransferase (A8YUJ4; by sequence model)
- Lactococcus lactis subsp. cremoris (strain MG1363): upp, Uracil phosphoribosyltransferase (P50926; by sequence model)
- Lactococcus lactis subsp. cremoris (strain SK11): upp, Uracil phosphoribosyltransferase (Q02WM7; by sequence model); pyrR, Bifunctional protein PyrR (Q02XW4; by sequence model)
- Lactococcus lactis subsp. lactis (strain IL1403) (Streptococcus lactis): upp, Uracil phosphoribosyltransferase (Q9CEC9; by sequence model)
- Laribacter hongkongensis (strain HLHK9): upp, Uracil phosphoribosyltransferase (C1DC78; by sequence model)
- Latilactobacillus sakei (Lactobacillus sakei): upp, Uracil phosphoribosyltransferase (Q93CX7; by sequence model)
- Latilactobacillus sakei subsp. sakei (strain 23K) (Lactobacillus sakei subsp. sakei): upp, Uracil phosphoribosyltransferase (Q38WJ8; by sequence model); pyrR, Bifunctional protein PyrR (Q38X29; by sequence model)
- Legionella pneumophila (strain Corby): upp, Uracil phosphoribosyltransferase (A5IE48; by sequence model)
- Legionella pneumophila (strain Lens): upp, Uracil phosphoribosyltransferase (Q5WUK0; by sequence model)
- Legionella pneumophila (strain Paris): upp, Uracil phosphoribosyltransferase (Q5X340; by sequence model)
- Legionella pneumophila subsp. pneumophila (strain Philadelphia 1 / ATCC 33152 / DSM 7513): upp, Uracil phosphoribosyltransferase (Q5ZTB9; by sequence model)
- Leifsonia xyli subsp. xyli (strain CTCB07): pyrR, Bifunctional protein PyrR (Q6AF89; by sequence model); upp, Uracil phosphoribosyltransferase (Q6AHB4; by sequence model)
- Leuconostoc citreum (strain KM20): pyrR, Bifunctional protein PyrR (B1MZJ0; by sequence model)
- Leuconostoc mesenteroides subsp. mesenteroides (strain ATCC 8293 / DSM 20343 / BCRC 11652 / CCM 1803 / JCM 6124 / NCDO 523 / NBRC 100496 / NCIMB 8023 / NCTC 12954 / NRRL B-1118 / 37Y): pyrR, Bifunctional protein PyrR (Q03WF7; by sequence model)
- Levilactobacillus brevis (strain ATCC 367 / BCRC 12310 / CIP 105137 / JCM 1170 / LMG 11437 / NCIMB 947 / NCTC 947) (Lactobacillus brevis): upp, Uracil phosphoribosyltransferase (Q03QY1; by sequence model); pyrR, Bifunctional protein PyrR (Q03S48; by sequence model)
- Ligilactobacillus salivarius (strain UCC118) (Lactobacillus salivarius): pyrR, Bifunctional protein PyrR (Q1WTX5; by sequence model); upp, Uracil phosphoribosyltransferase (Q1WUD3; by sequence model)
- Limosilactobacillus fermentum (strain NBRC 3956 / LMG 18251) (Lactobacillus fermentum): upp, Uracil phosphoribosyltransferase (B2GAT5; by sequence model); pyrR, Bifunctional protein PyrR (B2GEZ3; by sequence model)
- Limosilactobacillus reuteri (strain DSM 20016) (Lactobacillus reuteri): upp, Uracil phosphoribosyltransferase (A5VIQ0; by sequence model)
- Limosilactobacillus reuteri subsp. reuteri (strain JCM 1112) (Lactobacillus reuteri): pyrR, Bifunctional protein PyrR (B2G552; by sequence model); upp, Uracil phosphoribosyltransferase (B2G680; by sequence model)
- Listeria innocua serovar 6a (strain ATCC BAA-680 / CLIP 11262): upp, Uracil phosphoribosyltransferase (Q927V5; by sequence model); pyrR, Bifunctional protein PyrR (Q92AG8; by sequence model)
- Listeria monocytogenes serotype 4a (strain HCC23): upp, Uracil phosphoribosyltransferase (B8DBH1; by sequence model); pyrR, Bifunctional protein PyrR (B8DDR2; by sequence model)
- Listeria monocytogenes serotype 4b (strain CLIP80459): pyrR, Bifunctional protein PyrR (C1KWD9; by sequence model); upp, Uracil phosphoribosyltransferase (C1KYV5; by sequence model)
- Listeria monocytogenes serotype 4b (strain F2365): upp, Uracil phosphoribosyltransferase (Q71WP0; by sequence model); pyrR, Bifunctional protein PyrR (Q71YH6; by sequence model)
- Listeria monocytogenes serovar 1/2a (strain ATCC BAA-679 / EGD-e): upp, Uracil phosphoribosyltransferase (Q8Y4B3; by sequence model); pyrR, Bifunctional protein PyrR (Q8Y660; by sequence model)
- Listeria welshimeri serovar 6b (strain ATCC 35897 / DSM 20650 / CCUG 15529 / CIP 8149 / NCTC 11857 / SLCC 5334 / V8): pyrR, Bifunctional protein PyrR (A0AJU5; by sequence model); upp, Uracil phosphoribosyltransferase (A0ALM3; by sequence model)
- Lysinibacillus sphaericus (strain C3-41): upp, Uracil phosphoribosyltransferase (B1HM47; by sequence model)
- Macrococcoides caseolyticum (strain JCSC5402) (Macrococcus caseolyticus): upp, Uracil phosphoribosyltransferase (B9E8F4; by sequence model); pyrR, Bifunctional protein PyrR (B9EB64; by sequence model)
- Malacoplasma penetrans (strain HF-2) (Mycoplasma penetrans): upp, Uracil phosphoribosyltransferase (Q8EUA1; by sequence model)
- Mannheimia succiniciproducens (strain KCTC 0769BP / MBEL55E): upp, Uracil phosphoribosyltransferase (Q65RC3; by sequence model); pyrR, Bifunctional protein PyrR (Q65UX5; by sequence model)
- Maridesulfovibrio salexigens (strain ATCC 14822 / DSM 2638 / NCIMB 8403 / VKM B-1763) (Desulfovibrio salexigens): upp, Uracil phosphoribosyltransferase (C6BSG3; by sequence model)
- Marinobacter nauticus (strain ATCC 700491 / DSM 11845 / VT8) (Marinobacter aquaeolei): upp, Uracil phosphoribosyltransferase (A1U241; by sequence model)
- Mesoplasma florum (strain ATCC 33453 / NBRC 100688 / NCTC 11704 / L1) (Acholeplasma florum): upp, Uracil phosphoribosyltransferase (Q6F210; by sequence model)
- Mesorhizobium japonicum (strain LMG 29417 / CECT 9101 / MAFF 303099) (Mesorhizobium loti (strain MAFF 303099)): upp, Uracil phosphoribosyltransferase (Q98GV3; by sequence model)
- Metallosphaera sedula (strain ATCC 51363 / DSM 5348 / JCM 9185 / NBRC 15509 / TH2): upp, Uracil phosphoribosyltransferase (A4YCQ1; by sequence model)
- Metamycoplasma arthritidis (strain 158L3-1) (Mycoplasma arthritidis): upp, Uracil phosphoribosyltransferase (B3PM96; by sequence model)
- Metamycoplasma hominis (Mycoplasma hominis): upp, Uracil phosphoribosyltransferase (P43049; by sequence model)
- Methanococcus maripaludis (strain C5 / ATCC BAA-1333): upp, Uracil phosphoribosyltransferase (A4FYB9; by sequence model)
- Methanococcus maripaludis (strain C6 / ATCC BAA-1332): upp, Uracil phosphoribosyltransferase (A9A7A5; by sequence model)
- Methanococcus maripaludis (strain C7 / ATCC BAA-1331): upp, Uracil phosphoribosyltransferase (A6VJY4; by sequence model)
- Methanococcus maripaludis (strain DSM 14266 / JCM 13030 / NBRC 101832 / S2 / LL): upp, Uracil phosphoribosyltransferase (Q6LZE9; by sequence model)
- Methanococcus vannielii (strain ATCC 35089 / DSM 1224 / JCM 13029 / OCM 148 / SB): upp, Uracil phosphoribosyltransferase (A6USD4; by sequence model)
- Methanothermobacter thermautotrophicus (strain ATCC 29096 / DSM 1053 / JCM 10044 / NBRC 100330 / Delta H) (Methanobacterium thermoautotrophicum): upp, Uracil phosphoribosyltransferase (O27186; by sequence model)
- Methylibium petroleiphilum (strain ATCC BAA-1232 / LMG 22953 / PM1): upp, Uracil phosphoribosyltransferase (A2SGT8; by sequence model)
- Microcystis aeruginosa (strain NIES-843 / IAM M-2473): pyrR, Bifunctional protein PyrR (B0JUG8; by sequence model)
- Mycobacterium avium (strain 104): pyrR, Bifunctional protein PyrR (A0QI38; by sequence model)
- Mycobacterium bovis (strain ATCC BAA-935 / AF2122/97): upp, Uracil phosphoribosyltransferase (P0A659; by sequence model); pyrR, Bifunctional protein PyrR (P65942; by sequence model)
- Mycobacterium bovis (strain BCG / Pasteur 1173P2): pyrR, Bifunctional protein PyrR (A1KIG8; by sequence model); upp, Uracil phosphoribosyltransferase (A1KNZ5; by sequence model)
- Mycobacterium bovis (strain BCG / Tokyo 172 / ATCC 35737 / TMC 1019): pyrR, Bifunctional protein PyrR (C1AN24; by sequence model)
- Mycobacterium marinum (strain ATCC BAA-535 / M): upp, Uracil phosphoribosyltransferase (B2HDV9; by sequence model); pyrR, Bifunctional protein PyrR (B2HNE5; by sequence model)
- Mycobacterium tuberculosis (strain ATCC 25177 / H37Ra): pyrR, Bifunctional protein PyrR (A5U281; by sequence model); upp, Uracil phosphoribosyltransferase (A5U7Y3; by sequence model)
- Mycobacterium tuberculosis (strain ATCC 25618 / H37Rv): upp, Uracil phosphoribosyltransferase (P9WFF3; by sequence model); pyrR, Bifunctional protein PyrR (P9WHK3; by sequence model)
- Mycobacterium tuberculosis (strain CDC 1551 / Oshkosh): upp, Uracil phosphoribosyltransferase (P9WFF2; by sequence model); pyrR, Bifunctional protein PyrR (P9WHK2; by sequence model)
- Mycobacterium ulcerans (strain Agy99): pyrR, Bifunctional protein PyrR (A0PPI7; by sequence model)
- Mycobacteroides abscessus (strain ATCC 19977 / DSM 44196 / CCUG 20993 / CIP 104536 / JCM 13569 / NCTC 13031 / TMC 1543 / L948) (Mycobacterium abscessus): upp, Uracil phosphoribosyltransferase (B1MFZ1; by sequence model)
- Mycolicibacterium paratuberculosis (strain ATCC BAA-968 / K-10) (Mycobacterium paratuberculosis): upp, Uracil phosphoribosyltransferase (Q73UD7; by sequence model); pyrR, Bifunctional protein PyrR (Q741H6; by sequence model)
- Mycoplasma capricolum subsp. capricolum (strain California kid / ATCC 27343 / NCTC 10154): upp, Uracil phosphoribosyltransferase (Q2ST42; by sequence model)
- Mycoplasma mobile (strain ATCC 43663 / 163K / NCTC 11711) (Mesomycoplasma mobile): upp, Uracil phosphoribosyltransferase (Q6KHA6; by sequence model)
- Mycoplasma mycoides subsp. mycoides SC (strain CCUG 32753 / NCTC 10114 / PG1): upp, Uracil phosphoribosyltransferase (Q6MS86; by sequence model)
- Mycoplasmoides gallisepticum (strain R(low / passage 15 / clone 2)) (Mycoplasma gallisepticum): upp, Uracil phosphoribosyltransferase (Q7NBH2; by sequence model)
- Mycoplasmoides genitalium (strain ATCC 33530 / DSM 19775 / NCTC 10195 / G37) (Mycoplasma genitalium): upp, Uracil phosphoribosyltransferase (P47276; by sequence model)
- Mycoplasmoides pneumoniae (strain ATCC 29342 / M129 / Subtype 1) (Mycoplasma pneumoniae): upp, Uracil phosphoribosyltransferase (P75081; by sequence model)
- Mycoplasmopsis agalactiae (strain NCTC 10123 / CIP 59.7 / PG2) (Mycoplasma agalactiae): upp, Uracil phosphoribosyltransferase (A5IYF5; by sequence model)
- Mycoplasmopsis pulmonis (strain UAB CTIP) (Mycoplasma pulmonis): upp, Uracil phosphoribosyltransferase (Q98QP6; by sequence model)
- Myxococcus xanthus (strain DK1622): upp, Uracil phosphoribosyltransferase (Q1DG16; by sequence model)
- Natranaerobius thermophilus (strain ATCC BAA-1301 / DSM 18059 / JW/NM-WN-LF): pyrR, Bifunctional protein PyrR (B2A2U8; by sequence model); upp, Uracil phosphoribosyltransferase (B2A3H5; by sequence model)
- Natronomonas pharaonis (strain ATCC 35678 / DSM 2160 / CIP 103997 / JCM 8858 / NBRC 14720 / NCIMB 2260 / Gabara) (Halobacterium pharaonis): upp, Uracil phosphoribosyltransferase (Q3ISU0; by sequence model)
- Neisseria gonorrhoeae (strain ATCC 700825 / FA 1090): upp, Uracil phosphoribosyltransferase (Q5F9P0; by sequence model)
- Neisseria gonorrhoeae (strain NCCP11945): upp, Uracil phosphoribosyltransferase (B4RK50; by sequence model)
- Neisseria meningitidis serogroup A / serotype 4A (strain DSM 15465 / Z2491): upp, Uracil phosphoribosyltransferase (Q9JV58; by sequence model)
- Neisseria meningitidis serogroup B (strain ATCC BAA-335 / MC58): upp, Uracil phosphoribosyltransferase (Q9K048; by sequence model)
- Neisseria meningitidis serogroup C (strain 053442): upp, Uracil phosphoribosyltransferase (A9M3K6; by sequence model)
- Neisseria meningitidis serogroup C / serotype 2a (strain ATCC 700532 / DSM 15464 / FAM18): upp, Uracil phosphoribosyltransferase (A1KT34; by sequence model)
- Nicotiana tabacum (Common tobacco): UPP, Uracil phosphoribosyltransferase (P93394)
- Nitratidesulfovibrio vulgaris (strain ATCC 29579 / DSM 644 / CCUG 34227 / NCIMB 8303 / VKM B-1760 / Hildenborough) (Desulfovibrio vulgaris): upp, Uracil phosphoribosyltransferase (Q72DA4; by sequence model)
- Nitratidesulfovibrio vulgaris (strain DP4) (Desulfovibrio vulgaris): upp, Uracil phosphoribosyltransferase (A1VEW8; by sequence model)
- Nitratidesulfovibrio vulgaris (strain DSM 19637 / Miyazaki F) (Desulfovibrio vulgaris): upp, Uracil phosphoribosyltransferase (B8DP34; by sequence model)
- Nitrosococcus oceani (strain ATCC 19707 / BCRC 17464 / JCM 30415 / NCIMB 11848 / C-107): pyrR, Bifunctional protein PyrR (Q3JE54; by sequence model)
- Nocardia farcinica (strain IFM 10152): upp, Uracil phosphoribosyltransferase (Q5Z187; by sequence model)
- Nocardioides sp. (strain ATCC BAA-499 / JS614): upp, Uracil phosphoribosyltransferase (A1SDD5; by sequence model)
- Nostoc punctiforme (strain ATCC 29133 / PCC 73102): pyrR, Bifunctional protein PyrR (B2IWH8; by sequence model)
- Nostoc sp. (strain PCC 7120 / SAG 25.82 / UTEX 2576): pyrR, Bifunctional protein PyrR (Q8YV98; by sequence model); upp, Uracil phosphoribosyltransferase (Q8YVB5; by sequence model)
- Oceanobacillus iheyensis (strain DSM 14371 / CIP 107618 / JCM 11309 / KCTC 3954 / HTE831): pyrR, Bifunctional protein PyrR (Q8CXH9; by sequence model); upp, Uracil phosphoribosyltransferase (Q8EM74; by sequence model)
- Oenococcus oeni (strain ATCC BAA-331 / PSU-1): upp, Uracil phosphoribosyltransferase (Q04DP1; by sequence model)
- Oleidesulfovibrio alaskensis (strain ATCC BAA-1058 / DSM 17464 / G20) (Desulfovibrio alaskensis): upp, Uracil phosphoribosyltransferase (Q311Z9; by sequence model)
- Paenarthrobacter aurescens (strain TC1): upp, Uracil phosphoribosyltransferase (A1R2Y2; by sequence model)
- Paraburkholderia phymatum (strain DSM 17167 / CIP 108236 / LMG 21445 / STM815) (Burkholderia phymatum): upp, Uracil phosphoribosyltransferase (B2JE33; by sequence model)
- Paraburkholderia phytofirmans (strain DSM 17436 / LMG 22146 / PsJN) (Burkholderia phytofirmans): upp, Uracil phosphoribosyltransferase (B2T2A6; by sequence model)
- Paraburkholderia xenovorans (strain LB400): upp, Uracil phosphoribosyltransferase (Q142L5; by sequence model)
- Paracoccus denitrificans (strain Pd 1222): upp, Uracil phosphoribosyltransferase (A1B467; by sequence model)
- Pasteurella multocida (strain Pm70): pyrR, Bifunctional protein PyrR (Q9CLL7; by sequence model); upp, Uracil phosphoribosyltransferase (Q9CPL8; by sequence model)
- Pectobacterium atrosepticum (strain SCRI 1043 / ATCC BAA-672) (Erwinia carotovora subsp. atroseptica): upp, Uracil phosphoribosyltransferase (Q6D7S0; by sequence model)
- Pectobacterium carotovorum subsp. carotovorum (strain PC1): upp, Uracil phosphoribosyltransferase (C6DBR1; by sequence model)
- Pediococcus pentosaceus (strain ATCC 25745 / CCUG 21536 / LMG 10740 / 183-1w): upp, Uracil phosphoribosyltransferase (Q03EK5; by sequence model); pyrR, Bifunctional protein PyrR (Q03FM3; by sequence model)
- Pelobacter propionicus (strain DSM 2379 / NBRC 103807 / OttBd1): upp, Uracil phosphoribosyltransferase (A1AMK6; by sequence model)
- Pelotomaculum thermopropionicum (strain DSM 13744 / JCM 10971 / SI): pyrR, Bifunctional protein PyrR (A5D172; by sequence model)
- Photobacterium profundum (strain SS9): upp, Uracil phosphoribosyltransferase (Q6LN74; by sequence model)
- Photorhabdus laumondii subsp. laumondii (strain DSM 15139 / CIP 105565 / TT01) (Photorhabdus luminescens subsp. laumondii): upp, Uracil phosphoribosyltransferase (Q7N3F8; by sequence model)
- Picosynechococcus sp. (strain ATCC 27264 / PCC 7002 / PR-6) (Agmenellum quadruplicatum): pyrR, Bifunctional protein PyrR (B1XP88; by sequence model)
- Polaromonas naphthalenivorans (strain CJ2): upp, Uracil phosphoribosyltransferase (A1VN11; by sequence model)
- Porphyromonas gingivalis (strain ATCC 33277 / DSM 20709 / CIP 103683 / JCM 12257 / NCTC 11834 / 2561): upp, Uracil phosphoribosyltransferase (B2RIV3)
- Porphyromonas gingivalis (strain ATCC BAA-308 / W83): upp, Uracil phosphoribosyltransferase (P0C939)
- Proteus mirabilis (strain HI4320): upp, Uracil phosphoribosyltransferase (B4EY88; by sequence model)
- Pseudarthrobacter chlorophenolicus (strain ATCC 700700 / DSM 12829 / CIP 107037 / JCM 12360 / KCTC 9906 / NCIMB 13794 / A6) (Arthrobacter chlorophenolicus): upp, Uracil phosphoribosyltransferase (B8HCL2; by sequence model)
- Pseudoalteromonas atlantica (strain T6c / ATCC BAA-1087): upp, Uracil phosphoribosyltransferase (Q15ZS0; by sequence model)
- Pseudoalteromonas translucida (strain TAC 125): upp, Uracil phosphoribosyltransferase (Q3IC38; by sequence model)
- Pseudomonas aeruginosa (strain ATCC 15692 / DSM 22644 / CIP 104116 / JCM 14847 / LMG 12228 / 1C / PRS 101 / PAO1): upp, Uracil phosphoribosyltransferase (Q9HVE6; by sequence model); pyrR, Bifunctional protein PyrR (Q9X6W6; by sequence model)
- Pseudomonas aeruginosa (strain LESB58): upp, Uracil phosphoribosyltransferase (B7V0J2; by sequence model); pyrR, Bifunctional protein PyrR (B7V3Z0; by sequence model)
- Pseudomonas aeruginosa (strain UCBPP-PA14): upp, Uracil phosphoribosyltransferase (Q02G28; by sequence model); pyrR, Bifunctional protein PyrR (Q02U09; by sequence model)
- Pseudomonas entomophila (strain DSM 28517 / CCUG 61470 / CECT 7985 / L48): pyrR, Bifunctional protein PyrR (Q1I3U3; by sequence model); upp, Uracil phosphoribosyltransferase (Q1IEV9; by sequence model)
- Pseudomonas fluorescens: pyrR, Bifunctional protein PyrR (Q9F4I7; by sequence model)
- Pseudomonas fluorescens (strain ATCC BAA-477 / NRRL B-23932 / Pf-5): pyrR, Bifunctional protein PyrR (Q4K4E3; by sequence model); upp, Uracil phosphoribosyltransferase (Q4K6B5; by sequence model)
- Pseudomonas fluorescens (strain Pf0-1): upp, Uracil phosphoribosyltransferase (Q3K6Y9; by sequence model)
- Pseudomonas fluorescens (strain SBW25): upp, Uracil phosphoribosyltransferase (C3KAJ8; by sequence model)
- Pseudomonas paraeruginosa (strain DSM 24068 / PA7) (Pseudomonas aeruginosa (strain PA7)): pyrR, Bifunctional protein PyrR (A6UYL3; by sequence model); upp, Uracil phosphoribosyltransferase (A6VC42; by sequence model)
- Pseudomonas putida (Arthrobacter siderocapsulatus): pyrR, Bifunctional protein PyrR (Q9Z441; by sequence model)
- Pseudomonas putida (strain ATCC 47054 / DSM 6125 / CFBP 8728 / NCIMB 11950 / KT2440): upp, Uracil phosphoribosyltransferase (Q88PV2; by sequence model)
- Pseudomonas putida (strain ATCC 700007 / DSM 6899 / JCM 31910 / BCRC 17059 / LMG 24140 / F1): upp, Uracil phosphoribosyltransferase (A5VYH8; by sequence model)
- Pseudomonas putida (strain GB-1): pyrR, Bifunctional protein PyrR (B0KM22; by sequence model); upp, Uracil phosphoribosyltransferase (B0KNF7; by sequence model)
- Pseudomonas putida (strain W619): pyrR, Bifunctional protein PyrR (B1J356; by sequence model); upp, Uracil phosphoribosyltransferase (B1JEN1; by sequence model)
- Pseudomonas savastanoi pv. phaseolicola (strain 1448A / Race 6) (Pseudomonas syringae pv. phaseolicola (strain 1448A / Race 6)): upp, Uracil phosphoribosyltransferase (Q48MT3; by sequence model); pyrR, Bifunctional protein PyrR (Q48P92; by sequence model)
- Pseudomonas syringae pv. syringae (strain B728a): upp, Uracil phosphoribosyltransferase (Q4ZXU7; by sequence model); pyrR, Bifunctional protein PyrR (Q4ZZ69; by sequence model)
- Pseudomonas syringae pv. tomato (strain ATCC BAA-871 / DC3000): pyrR, Bifunctional protein PyrR (Q87VA0; by sequence model); upp, Uracil phosphoribosyltransferase (Q888A0; by sequence model)
